topoisomerase IV subunit A (parC, PA4964)

Organism: Pseudomonas aeruginosa PAO1
Location: Cytoplasmic
General function: DNA topological change
Specific function: DNA topoisomerase type II (ATP-hydrolyzing) activity, DNA binding, DNA topoisomerase activity, ATP binding

Gene Ontology:
Component: DNA topoisomerase IV complex; chromosome
Function: DNA topoisomerase type II (ATP-hydrolyzing) activity; DNA binding; DNA topoisomerase activity; ATP binding
Process: DNA topological change